1',3'-bis[1,2-di-(9Z-octadecenoyl)-sn-glycero-3-phospho]-glycerol (cpd40834) in ModelSEED biochemistry

formula C81H148O17P2, charge -2; SMILES CCCCCCCC/C=C\CCCCCCCC(=O)OC[C@H](COP(=O)([O-])OCC(O)COP(=O)([O-])OC[C@@H](COC(=O)CCCCCCC/C=C\CCCCCCCC)OC(=O)CCCCCCC/C=C\CCCCCCCC)OC(=O)CCCCCCC/C=C\CCCCCCCC; InChIKey TWHQNHQPSCPQNY-WVRHUKEESA-L

Synonyms: 1',3'-bis{1,2-bis[(9Z)-octadecenoyl]-sn-glycero-3-phospho}-glycerol(2-); bis{(2R)-2,3-bis[(9Z)-octadec-9-enoyloxy]propyl} 2-hydroxypropane-1,3-diyl bis(phosphate)

ChEBI 77253

Formed in:
- 2 1'-[1,2-di-(9Z-octadecenoyl)-sn-glycero-3-phospho]-3'-[1-(9Z-octadecenoyl)-sn-glycero-3-phospho]-glycerol <=> 1',3'-bis[1,2-di-(9Z-octadecenoyl)-sn-glycero-3-phospho]-glycerol + 1',3'-bis-[1-(9Z-octadecenoyl)-sn-glycero-3-phospho]-glycerol (rxn56395)
Consumed in:
- H2O + 1',3'-bis[1,2-di-(9Z-octadecenoyl)-sn-glycero-3-phospho]-glycerol => H+ + Oleate + 1'-[1,2-di-(9Z-octadecenoyl)-sn-glycero-3-phospho]-3'-[1-(9Z-octadecenoyl)-sn-glycero-3-phospho]-glycerol (rxn51180)
- 1-nonadecanoyl-sn-glycero-3-phosphocholine + 1',3'-bis[1,2-di-(9Z-octadecenoyl)-sn-glycero-3-phospho]-glycerol <=> 1-nonadecanoyl-2-(9Z-octadecenoyl)-sn-glycero-3-phosphocholine + 1'-[1,2-di-(9Z-octadecenoyl)-sn-glycero-3-phospho]-3'-[1-(9Z-octadecenoyl)-sn-glycero-3-phospho]-glycerol (rxn56335)
- 1-Oleoylglycerophosphocholine + 1',3'-bis[1,2-di-(9Z-octadecenoyl)-sn-glycero-3-phospho]-glycerol <=> 1,2-(9Z-octadecenoyl)-sn-glycero-3-phosphocholine + 1'-[1,2-di-(9Z-octadecenoyl)-sn-glycero-3-phospho]-3'-[1-(9Z-octadecenoyl)-sn-glycero-3-phospho]-glycerol (rxn56390)